RBM14: innate immunity interactions
Curated in InnateDB. Organism: Homo sapiens.

- BMI1 physically associates with RBM14 (physical association). coimmunoprecipitation, epithelial cell, prostate gland, PMID 24457600
- EEB physically associates with RBM14 (physical association). anti bait coimmunoprecipitation, epithelial cell, prostate gland, PMID 24457600
- RNF2 (RING1B) physically associates with RBM14 (physical association). anti bait coimmunoprecipitation, epithelial cell, prostate gland, PMID 24457600